Diltiazem
Mus musculus, Comparative Toxicogenomics Database, MeSH D004110

Interactions in context:
- Diltiazem inhibits the reaction [Iron-Dextran Complex affects the expression of CACNA1C protein] (PMID 27095094)
- Diltiazem inhibits the reaction [CACNA1F protein results in increased transport of Barium] (PMID 14744918)
- Diltiazem inhibits the reaction [Iron-Dextran Complex results in increased expression of COL1A1 protein] (PMID 27095094)
- Diltiazem inhibits the reaction [SCH 23390 binds to DRD1 protein] (PMID 9533112)
- Diltiazem inhibits the reaction [Raclopride binds to DRD2 protein] (PMID 9533112)
- Diltiazem inhibits the reaction [Iron-Dextran Complex results in increased expression of FTH1 protein] (PMID 27095094)
- Diltiazem promotes the reaction [Iron-Dextran Complex results in increased expression of HAMP mRNA] (PMID 27095094)
- Diltiazem inhibits the reaction [Iron-Dextran Complex results in increased expression of SLC11A2 protein] (PMID 27095094)
- Diltiazem promotes the reaction [Cyclic AMP results in increased expression of STAR protein] (PMID 19822634)

Effects on cell and tissue processes:
- Diltiazem results in decreased apoptotic process, in Retina, Photoreceptor Cells (PMID 12404121)
- Diltiazem inhibits the reaction [Iron-Dextran Complex results in increased iron ion transport], in Liver (PMID 27095094)
